# hsa-miR-1271-5p

Organism: Homo sapiens
Source: DIANA-TarBase

Experimentally supported targets (105):
BCL2, TBL1XR1, ZC3H12C, SGPL1, FAF2, PIP4K2A, CENPB, MYO5B, BCL9, TRIO, TRAK1, RAB12, IL21R, PHF10, CDC25A, XRCC5, TACC1, GET1, CDC42SE2, PRUNE2, PPP2R1B, RNF111, CAMTA1, TSPYL1, IKBKB,
SFMBT2, HACD2, MORF4L1, QPRT, UNC13C, ANKRD40, ZYX, XRCC6, EIF2AK3, ZNF318, PCM1, GNS, RAB7A, SLC30A6, PPP1R9B, PNMA8A, SSTR2, NOL4, RAI1, EEF2, PTPN22, RAB3C, RAB14, TLN1, GAN,
ZNF417, ATP6V1H, CD48, UCK2, DDHD1, LRP10, RAB19, ZCCHC3, RLF, UTP20, FLII, TNRC6C, RHOB, TRIM71, GSG1, SVIL, TRIP12, SNPH, UBP1, SH3GLB1, PPM1F, PUM2, CHSY1, RASSF4, GTF3C3,
DYNC1H1, PRELID1, CUBN, SMC1A, KHDC4, ZMIZ1, MORF4L2, ZNF652, TENM4, MLEC, FLNA, FASN, RPL6, QARS1, PPP1R37, STMN2, MED25, SH2B1, ZNF280D, SPPL2A, VPS13D, SERPINA1, ALDH1A3, RAPH1, DCDC2B,
H3C7, SMAP1, SLC25A25, PTPN6, RUFY3
